rhamnolipid biosynthesis beta-ketoacyl reductase
KEGG ortholog K29066
Symbol: rhlG
EC: 1.1.1.100
